Linoleic Acids
Mus musculus, Comparative Toxicogenomics Database, MeSH D008041

Effects on cell and tissue processes:
- [beta-hexachlorocyclohexane affects regulation of fatty acid metabolic process] which results in decreased abundance of Linoleic Acids, in Liver (PMID 28397872)
